A 77636
Homo sapiens, Comparative Toxicogenomics Database, MeSH C079415

A 77636 affects the localization of protein:
- DRD1 (PMID 15985612)

Interactions in context:
- A 77636 binds to and results in increased activity of DRD1 protein (PMID 15985612)
- SCH 23390 inhibits the reaction [A 77636 affects the localization of DRD1 protein] (PMID 15985612)
- SCH 23390 inhibits the reaction [A 77636 results in increased activity of DRD1 protein] (PMID 15985612)
